EC 2.7.7.48: RNA-directed RNA polymerase (BRENDA) (part 1 of 17)
Reaction: nucleoside triphosphate + RNAn = diphosphate + RNAn+1
Class: Transferases > Transferring phosphorus-containing groups > Nucleotidyltransferases
Synonyms: 111 kDa protein, 180 kDa protein, 182 kDa protein, 183 kDa protein, 186 kDa protein, 216.5 kDa protein, 2A protein, 3CD protein, 3D pol, 3D polymerase, 3Dpol, 3Dpol-like protein, 3P complex, 69.6 kDa protein, core protein, core protein VP1, CVB3 RdRp, D-elp1, DENV 3 polymerase, DENV 3 RdRp, DENV RdRp, ego-1, ego-11, FMDV 3D, GhRdRP, HC-J4 NS5BDELTA21, HCN NS5B protein, HCV NS5B, HCV RdRp, hepatitis C virus polymerase, HRV16 3Dpol, influenza polymerase PA, inner layer protein VP1, JEV NS5, JEV NS5 protein, JEV RdRp, L protein, large structural protein, M1 phosphoprotein, MOP1, More, NgRDR1, NIB, nonstructural phosphoprotein, nonstructural protein, nonstructural protein 12, nonstructural protein 5B, NS5, NS5 protein, NS5 RdRp, NS5B, NS5B enzyme, NS5B polymerase, NS5B protein, NS5B RdRp, NS5B RNA-dependent RNA polymerase, NS5b-directed RNA polymerase, NS7, nsp12, nsp4, nucleocapsid phosphoprotein, nucleotidyltransferase, ribonucleate, RNA-dependent, ORF1, ORF1A, ORF1B, P protein, P180, P3D, P66, P70, P88 protein, p92, PB1, PB1 proteins, PB2, PB2 proteins, Phage f2 replicase, phi6, phi6 polymerase, Pol, Pol IV, polymerase 3Dpol, polymerase acidic protein, polymerase basic 1 protein, polymerase L, protein 3Dpol, proteins PB1, proteins, PB 2, proteins, specific or class, lambda3, of reovirus, proteins, specific or class, PB 1, proteins, specific or class, PB 2, Q-beta replicase, Qbeta replicase, Qbeta-replicase, RDR, RDR1, RDR2, RDR6, RDRP, replicase, phage f2, replicase, Qbeta, ribonucleic acid replicase, ribonucleic acid-dependent ribonucleate nucleotidyltransferase, ribonucleic acid-dependent ribonucleic acid polymerase, ribonucleic replicase, ribonucleic synthetase, RNA dependent RNA polymerase, RNA nucleotidyltransferase (RNA-directed), RNA polymerase, RNA polymerase IV, RNA replicase, RNA synthetase, RNA transcriptase, RNA-binding protein, RNA-dependent ribonucleate nucleotidyltransferase, RNA-dependent RNA polymerase, RNA-Dependent RNA Polymerase 2, RNA-dependent RNA polymerase NS5B, RNA-dependent RNA polymerases, RNA-dependent RNA replicase, RNA-dependent RNA-polymerase, RNA-directed RNA polymerase, RNAdependent RNA polymerase, rrf-1, RRF-3, sigma NS protein, transcriptase, VP1, VP1 protein, WNV NS5

Protein in Hepacivirus C: studied in [Lohmann 1998, Park 1999, Qin 2001, Lohmann 1997, Alaoui-Lsmaili 2000, Behrens 1996, Shirota 2002, Lesburg 1999, Vo 2004, Cai 2005, Kozlov 2006, Gopalsamy 2006, Koch 2007, Lee 2006, Murakami 2008, Shi 2008, Wang 2008, Brandl 2008, Carta 2011, Jin 2012, Ryu 2010, Cakir 2015, Deredge 2016, Ben Ouirane 2019, Villalba 2020]; expressed in Escherichia coli [Ferrari 1999, Tomei 2000, Johnson 2000, Yamashita 1998, Carroll 2000]; P26663 [Wang 2003, Bressanelli 1999, Rong 2007, Lu 2007, Liu 2009a]; expression in Escherichia coli [Ranjith-Kumar 2004]; genotype-1b. HC-J4 NS5BDELTA21, a C-terminally truncated polymerase based on the consensus sequence of pCV-J4L6S [Cramer 2006]; genotype 1b isolate J4 with 21 amino acid C-terminal truncation and genotype 1b isolate RB01 [Burton 2007]; genotype 1b [Hirashima 2007, Slater 2007]; genotypes 1a and 1b [Donner 2008]; O92972 [Nikonov 2008]; HepG2, Hep3B, and Bel-7402 cells transfected with [Kong 2007]; B6EAV7 (GT-1a and GT-1b clinical isolates) [Ali 2008]; P26663 (i.e. HCV, genotype 1b, strain BKDELTA21) [Ellis 2009]; Q0G9P7 (i.e. HCV) [Kumar 2009]; NS5B [Kanamori 2010]; P26663 (i.e. HCV) [Cannon 2009]; i.e. HCV [Kim 2009]; a flavivirus [Shatskaya 2013b]; strains jfh1 and j6, genotype 2a HCV [Garriga 2013]; O92972 (genome polyprotein) [Mittal 2020]
Natural substrates and products in Hepacivirus C: nucleoside triphosphate + RNAn -> diphosphate + RNAn+1 (replication of Hepatitits C virus is thought to proceed via the initial synthesis of a complementary (-)RNA strand, which serves, in turn, as a template for the production of progeny (+)-strand RNA molecules. An RNA-dependent RNA polymerase is postulated to be involved in these steps) [Behrens 1996]; nucleoside triphosphate + RNAn -> diphosphate + RNAn+1 (essential catalytic enzyme for HCV replication. NS5A binds RNA-dependent RNA polymerase and modulates RNA-dependent RNA polymerase activity) [Shirota 2002]; nucleoside triphosphate + RNAn -> diphosphate + RNAn+1 [Vo 2004, Kumar 2009, Cakir 2015, Deredge 2016, Garriga 2013, Ben Ouirane 2019, Mittal 2020]; nucleoside triphosphate + RNAn -> diphosphate + RNAn+1 (NS5B RdRp is essential for viral replication) [Koch 2007]
Substrates and products in Hepacivirus C: ATP + RNAn -> diphosphate + RNAn+1 [Lohmann 1998, Carroll 2000]; CTP + RNAn -> diphosphate + RNAn+1 [Lohmann 1998, Carroll 2000]; GTP + RNAn -> diphosphate + RNAn+1 [Lohmann 1998, Ferrari 1999, Tomei 2000, Carroll 2000, Ranjith-Kumar 2004]; nucleoside triphosphate + RNAn -> diphosphate + RNAn+1 [Lohmann 1998, Ferrari 1999, Tomei 2000, Qin 2001, Johnson 2000, Shirota 2002, Yamashita 1998, Wang 2003, Lesburg 1999, Bressanelli 1999, Ranjith-Kumar 2004, Rong 2007, Koch 2007, Murakami 2008, Shi 2008, Lu 2007, Wang 2008, Burton 2007, Hirashima 2007, Donner 2008, Brandl 2008, Slater 2007, Kong 2007, Cannon 2009]; nucleoside triphosphate + RNAn ribonucleotide-incorporating activity on an in vitro transcribed RNA containing the 3' end of the HCV genome. It also possesses ribunucleotide incorporation activity, to a lesser extent, on in vitro transcribed foreign RNA templates when RNA or DNA primers are present. The activity is higher with DNA primers than with RNA primers; products: diphosphate + RNAn+1 [Park 1999]; nucleoside triphosphate + RNAn -> diphosphate + RNAn+1 (RNA-dependent RNA polymerase activity uses poly(C) most efficiently as a template but is inactive on poly(U) and poly(G). The enzyme is able to copy a full-length or nearly full-length genome in the absence of additional viral or cellular cofactors. Poly(C)-oligo(G)12 is the most efficient substrate) [Lohmann 1997]; nucleoside triphosphate + RNAn -> diphosphate + RNAn+1 (polyC/oligoG is more efficient in supporting the HCV NS5B polymerase activity than polyA/oligodT. PolyA/oligoU or polyI/oligodC) [Alaoui-Lsmaili 2000]; nucleoside triphosphate + RNAn -> diphosphate + RNAn+1 (the enzyme performs RNA- or DNA oligonucleotide primer-dependent RNA synthesis on templates with a blocked 3' end or on homopolymeric templates) [Behrens 1996]; nucleoside triphosphate + RNAn -> diphosphate + RNAn+1 (once synthesis has begun, the C-terminally truncated enzyme NS5B(DELTA21) does not dissociate from the template until a complete double strand copy of the RNA is made) [Carroll 2000]; nucleoside triphosphate + RNAn -> diphosphate + RNAn+1 (poly(C) RNA template) [Nikonov 2008]; nucleoside triphosphate + RNAn -> diphosphate + RNAn+1 (nculeotides are GTP, CTP, ATP, and UTP, the RNA templates for the enzyme assay are transcribed from linearized murine inducible nitric oxide synthase, iNOS, clone having 400 nt insert in an in vitro transcription reaction using SP6 RNA polymerase) [Kumar 2009]
Substrates and products in Hepacivirus C: the viral enzyme binds to its coding region RNA stem-loop structure, 5BSL3.2, and its negative strand, enzyme and RNA interaction is an important step in viral RNA replication, overview [Kanamori 2010]; ribavirin triphosphate + RNAn -> ? (ribavirin is a guanosine analogue that can be a substrate for the viral RNA polymerase. HCV is genetically variable, and this genetic variation can affect the polymerase's use of ribavirin triphosphate, overview) [Cannon 2009]; CTP + RNA9 -> diphosphate + RNA10 [Jin 2012]; (dT)12 + UTP -> diphosphate + ? (assay uses poly(A) as an RNA template and oligo(dT)12-18 as the primer. Enzyme is strictly dependent on the presence of primer) [Ryu 2010]; presence of motif G is important for primer-dependent RNA synthesis but not to affect the binding of the enzyme to the template [Shatskaya 2013b]; nucleoside triphosphate + RNAn -> diphosphate + RNAn+1 (rNTP substrate binding structure, multistep model of nucleotide incorporation, overview) [Garriga 2013]
Metals and ions in Hepacivirus C: K+ (optimal activity at 10 mM) [Lohmann 1998]; Mg2+ (absolutely dependent on, optimal activity at 12.5 mM MgCl2) [Lohmann 1998]; Mn2+ (can replace for Mg2+, optimal concentration is 7-9 mM MnCl2) [Lohmann 1998]; NaCl (optimal activity at 80-100 mM) [Lohmann 1998]; Mn2+ (for optimal activity Mn2+ is the preferred divalent cation) [Ferrari 1999]; Mg2+ [Lohmann 1997, Kim 2009]; Mn2+ [Lohmann 1997, Kumar 2009]; Ca2+ (divalent cation required, Ca2+ shows about 20% of the activity with Mg2+ at about 1 mM) [Johnson 2000]; Mg2+ (absolute requirement for divalent cation, effective concentration range is 5-10 mM) [Johnson 2000]; Mn2+ (absolute requirement for divalent cation, effective concentration is about 1 mM) [Johnson 2000]; NaCl (15-40 mM, 2 to 4fold stimulation) [Johnson 2000]; Mg2+ (optimal polymerase activity at 10 mM MgCl2) [Alaoui-Lsmaili 2000]; Mn2+ (optimal polymerase activity at 0.25 mM MnCl2, activity is lower than in presence of MgCl2) [Alaoui-Lsmaili 2000]; Mg2+ (the enzyme requires either Mn2+ or Mg2+ for RNA-dependent RNA polymerase activity. NS5B undergoes conformational changes upon the binding of metal ions. This process does not significantly stimulate the binding to the RNA or NTP substrates) [Wang 2003]; Mn2+ (the enzyme requires either Mn2+ or Mg2+ for RNA-dependent RNA polymerase activity. NS5B undergoes conformational changes upon the binding of metal ions. This process does not significantly stimulate the binding to the RNA or NTP substrates) [Wang 2003]; Mn2+ (likely helps to stabilize the interaction between the active site and the NTPi) [Ranjith-Kumar 2004]; Mg2+ (or Mn2+, required. Assay in presence of 5 mM) [Ryu 2010]; Mn2+ (or Mg2+, required. Assay in presence of 10 mM) [Ryu 2010]; Mn2+ (required) [Cakir 2015]; Mg2+ (required) [Deredge 2016]; Mg2+ (the enzyme directs incoming nucleotides to its active site through Mg2+-dependent dynamics within its F motif. Mg2+-bound nucleotide first binds next to the tunnel entry of the RNA-dependent RNA polymerase(RdRp)-specific entry tunnel. Interactions with the triphosphate moiety orient the nucleotide such that its base moiety enters first. Dynamics of RdRp motifs F1 + F3 then allow the nucleotide to interrogate the RNA template base prior to nucleotide insertion into the active site. These dynamics are finely regulated by a second magnesium dication, thus coordinating the entry of a magnesium-bound nucleotide with shuttling of the second magnesium necessary for the two-metal ion catalysis) [Ben Ouirane 2019]
Activators (+) in Hepacivirus C: RdRp phosphorylation by PRK2 is required for activation and RNA replication [Kim 2009]; the HCV replication reaction in vitro is stimulated by the protein NS5A in a template-specific manner [Garriga 2013]
Inhibitors (-) in Hepacivirus C: NaCl (at high concentrations) [Lohmann 1998]; Zn2+ (complete inhibition at concentrations above 1.25 mM ZnCl2) [Lohmann 1998]; gliotoxin [Ferrari 1999]; Zn2+ [Ferrari 1999, Johnson 2000]; Cu2+ [Johnson 2000]; heparin (IC50: 80 ng/ml) [Johnson 2000]; NaCl (150 mM or above, about 90% of acctivity is lost) [Johnson 2000]; Ni2+ [Johnson 2000]; polylysine (IC50: 250 ng/ml) [Johnson 2000]; 2',3'-dideoxycytidine triphosphate (inhibition is higher in presence of Mn2+ than in presence of Mg2+) [Alaoui-Lsmaili 2000]; 2',3'-dideoxyguanosine triphosphate (inhibition is higher in presence of Mn2+ than in presence of Mg2+) [Alaoui-Lsmaili 2000]; 2'-deoxycytidine triphosphate (inhibition is higher in presence of Mn2+ than in presence of Mg2+) [Alaoui-Lsmaili 2000]; 2'-dGTP (inhibition is higher in presence of Mn2+ than in presence of Mg2+) [Alaoui-Lsmaili 2000]; gliotoxin (in presence of MnCl2 the IC50 value is 0.036 mM, in presence of Mn2+ the IC50 value is 0.202 mM) [Alaoui-Lsmaili 2000]; 2-cyano-N'-[(1Z)-(3,4,5-trihydroxyphenyl)methylene]acetohydrazide [Kozlov 2006]; 3,4,5-trihydroxybenzaldehyde O-methyloxime [Kozlov 2006]; 3-oxo-3-[(2Z)-2-(3,4,5-trihydroxybenzylidene)hydrazino]propanoic acid [Kozlov 2006]; 5'-formylpyrogallol [Kozlov 2006]; 5-((Z)-[(4-methylpiperazin-1-yl)imino]methyl)benzene-1,2,3-triol [Kozlov 2006]; 5-[(Z)-(morpholin-4-ylimino)methyl]benzene-1,2,3-triol [Kozlov 2006]; 5-[(Z)-(phenylimino)methyl]benzene-1,2,3-triol [Kozlov 2006]; pyrogallol [Kozlov 2006]; [(2Z)-2-(3,4,5-trihydroxybenzylidene)hydrazino]acetic acid [Kozlov 2006]; (5,7-difluoro-1-propyl-2,3,4,9-tetrahydro-1H-carbazol-1-yl)acetic acid [Gopalsamy 2006]; (5,8-dicyano-1-propyl-2,3,4,9-tetrahydro-1H-carbazol-1-yl)acetic acid [Gopalsamy 2006]; (5-cyano-8-fluoro-1-propyl-2,3,4,9-tetrahydro-1H-carbazol-1-yl)acetic acid [Gopalsamy 2006]; (5-cyano-8-methyl-1-propyl-1,3,4,9-tetrahydropyrano[3,4-b]indol-1-yl)acetic acid [Gopalsamy 2006]; (5-cyano-8-methyl-1-propyl-2,3,4,9-tetrahydro-1H-carbazol-1-yl)acetic acid [Gopalsamy 2006, Koch 2007]; 3-allyl-5,8-dichloro-1,2,3,4-tetrahydrocyclopenta[b]indole-3-carboxylic acid [Gopalsamy 2006]; 3-allyl-8-cyano-5-fluoro-1,2,3,4-tetrahydrocyclopenta[b]indole-3-carboxylic acid [Gopalsamy 2006]; 3-allyl-8-cyano-5-methyl-1,2,3,4-tetrahydrocyclopenta[b]indole-3-carboxylic acid [Gopalsamy 2006]; 3-allyl-8-cyano-7-fluoro-5-methyl-1,2,3,4-tetrahydrocyclopenta[b]indole-3-carboxylic acid [Gopalsamy 2006]; 3-butyl-5,8-dichloro-1,2,3,4-tetrahydrocyclopenta[b]indole-3-carboxylic acid [Gopalsamy 2006]
Inhibitors (-) in Hepacivirus C: 3-butyl-8-cyano-5-fluoro-1,2,3,4-tetrahydrocyclopenta[b]indole-3-carboxylic acid [Gopalsamy 2006]; 3-butyl-8-cyano-5-methyl-1,2,3,4-tetrahydrocyclopenta[b]indole-3-carboxylic acid [Gopalsamy 2006]; 3-butyl-8-cyano-7-fluoro-5-methyl-1,2,3,4-tetrahydrocyclopenta[b]indole-3-carboxylic acid [Gopalsamy 2006]; 5,8-dichloro-1-propyl-2,3,4,9-tetrahydro-1H-carbazole-1-carboxylic acid [Gopalsamy 2006]; 5,8-dichloro-3-propyl-1,2,3,4-tetrahydrocyclopenta[b]indole-3-carboxylic acid [Gopalsamy 2006, Koch 2007]; 5-cyano-8-fluoro-1-propyl-2,3,4,9-tetrahydro-1H-carbazole-1-carboxylic acid [Gopalsamy 2006]; 5-cyano-8-methyl-1-propyl-2,3,4,9-tetrahydro-1H-carbazole-1-carboxylic acid [Gopalsamy 2006]; 8-chloro-1-propyl-5-(trifluoromethyl)-2,3,4,9-tetrahydro-1H-carbazole-1-carboxylic acid [Gopalsamy 2006]; 8-cyano-5-fluoro-3-propyl-1,2,3,4-tetrahydrocyclopenta[b]indole-3-carboxylic acid [Gopalsamy 2006]; 8-cyano-5-methyl-3-propyl-1,2,3,4-tetrahydrocyclopenta[b]indole-3-carboxylic acid [Gopalsamy 2006]; 8-cyano-7-fluoro-5-methyl-3-propyl-1,2,3,4-tetrahydrocyclopenta[b]indole-3-carboxylic acid [Gopalsamy 2006]; (2E)-3-(4-[[(2-cyclohexyl-3-phenylquinoxalin-6-yl)carbonyl]amino]phenyl)prop-2-enoic acid [Rong 2007]; (2E)-3-[4-([[1-([[2,3-bis(4-fluorophenyl)quinoxalin-6-yl]carbonyl]amino)cyclobutyl]carbonyl]amino)phenyl]prop-2-enoic acid [Rong 2007]; (2E)-3-[4-([[1-([[2,3-bis(4-fluorophenyl)quinoxalin-6-yl]carbonyl]amino)cyclopentyl]carbonyl]amino)phenyl]prop-2-enoic acid [Rong 2007]; (2E)-3-[4-([[1-([[2-cyclohexyl-3-(4-fluorophenyl)quinoxalin-6-yl]carbonyl]amino)cyclobutyl]carbonyl]amino)phenyl]prop-2-enoic acid [Rong 2007]; (2E)-3-[4-([[1-([[3-cyclohexyl-2-(4-fluorophenyl)quinoxalin-6-yl]carbonyl]amino)cyclobutyl]carbonyl]amino)phenyl]prop-2-enoic acid [Rong 2007]; (2E)-3-[4-([[2,3-bis(4-fluorophenyl)quinoxalin-6-yl]carbonyl]amino)phenyl]prop-2-enoic acid [Rong 2007]; (2E)-3-[4-([[2-cyclohexyl-3-(4-fluorophenyl)quinoxalin-6-yl]carbonyl]amino)phenyl]prop-2-enoic acid [Rong 2007]; (2E)-3-[4-([[3-cyclohexyl-2-(4-fluorophenyl)quinoxalin-6-yl]carbonyl]amino)phenyl]prop-2-enoic acid [Rong 2007]; (2Z)-3-[4-([[1-([[2-cyclohexyl-3-(4-fluorophenyl)quinoxalin-6-yl]carbonyl]amino)cyclobutyl]carbonyl]amino)phenyl]prop-2-enoic acid [Rong 2007]; (2Z)-3-[4-([[1-([[3-cyclohexyl-2-(4-fluorophenyl)quinoxalin-6-yl]carbonyl]amino)cyclobutyl]carbonyl]amino)phenyl]prop-2-enoic acid [Rong 2007]; 2,3-bis(4-fluorophenyl)quinoxaline-6-carboxylic acid [Rong 2007]; 2,3-bis(4-methylphenyl)quinoxaline-6-carboxylic acid [Rong 2007]
Inhibitors (-) in Hepacivirus C: 2,3-di-2-furylquinoxaline-6-carboxylic acid [Rong 2007]; 2,3-diphenylquinoxaline-6-carboxylic acid [Rong 2007]; 5-(2-amino-2-oxoethoxy)-N-[[2,3-bis(4-fluorophenyl)quinoxalin-6-yl]carbonyl]-L-tryptophan [Rong 2007]; 5-(4-[[(2-cyclohexyl-3-phenylquinoxalin-6-yl)carbonyl]amino]phenyl)furan-2-carboxylic acid [Rong 2007]; 5-(4-[[(3-cyclohexyl-2-phenylquinoxalin-6-yl)carbonyl]amino]phenyl)furan-2-carboxylic acid [Rong 2007]; 5-hydroxy-N-[[3-(3-methoxyphenyl)-2-(4-methoxyphenyl)quinoxalin-6-yl]carbonyl]-L-tryptophan [Rong 2007]; 6-(2-amino-2-oxoethoxy)-N-[[2,3-bis(4-fluorophenyl)quinoxalin-6-yl]carbonyl]-L-tryptophan [Rong 2007]; ethyl (2E)-3-[4-([[1-([[2,3-bis(4-fluorophenyl)quinoxalin-6-yl]carbonyl]amino)cyclobutyl]carbonyl]amino)phenyl]prop-2-enoate [Rong 2007]; ethyl (2E)-3-[4-([[1-([[2,3-bis(4-fluorophenyl)quinoxalin-6-yl]carbonyl]amino)cyclopentyl]carbonyl]amino)phenyl]prop-2-enoate [Rong 2007]; ethyl (2E)-3-[4-([[2,3-bis(4-fluorophenyl)quinoxalin-6-yl]carbonyl]amino)phenyl]prop-2-enoate [Rong 2007]; methyl 5-(2-amino-2-oxoethoxy)-N-[[2,3-bis(4-fluorophenyl)quinoxalin-6-yl]carbonyl]-L-tryptophanate [Rong 2007]; methyl 6-(2-amino-2-oxoethoxy)-N-[[2,3-bis(4-fluorophenyl)quinoxalin-6-yl]carbonyl]-L-tryptophanate [Rong 2007]; methyl N-[(2,3-difuran-2-ylquinoxalin-6-yl)carbonyl]-5-hydroxy-L-tryptophanate [Rong 2007]; methyl N-[(2,3-diphenylquinoxalin-6-yl)carbonyl]-5-hydroxy-L-tryptophanate [Rong 2007]; methyl N-[(2,3-diphenylquinoxalin-6-yl)carbonyl]-6-hydroxy-L-tryptophanate [Rong 2007]; methyl N-[(2,3-diphenylquinoxalin-6-yl)carbonyl]-L-tryptophanate [Rong 2007]; methyl N-[(2,3-dipyridin-2-ylquinoxalin-6-yl)carbonyl]-L-tryptophanate [Rong 2007]; methyl N-[(2,3-ditetrahydrofuran-2-ylquinoxalin-6-yl)carbonyl]-6-hydroxy-L-tryptophanate [Rong 2007]; methyl N-[(2,3-ditetrahydrofuran-2-ylquinoxalin-6-yl)carbonyl]-L-tryptophanate [Rong 2007]; methyl N-[[2,3-bis(3-methoxyphenyl)quinoxalin-6-yl]carbonyl]-6-hydroxy-L-tryptophanate [Rong 2007]; methyl N-[[2,3-bis(3-methoxyphenyl)quinoxalin-6-yl]carbonyl]-L-tryptophanate [Rong 2007]; methyl N-[[2,3-bis(4-fluorophenyl)quinoxalin-6-yl]carbonyl]-5-(2-methoxy-2-oxoethoxy)-L-tryptophanate [Rong 2007]; methyl N-[[2,3-bis(4-fluorophenyl)quinoxalin-6-yl]carbonyl]-5-hydroxy-L-tryptophanate [Rong 2007]; methyl N-[[2,3-bis(4-fluorophenyl)quinoxalin-6-yl]carbonyl]-5-[[(2E)-4-methoxy-4-oxobut-2-en-1-yl]oxy]-L-tryptophanate [Rong 2007]; methyl N-[[2,3-bis(4-fluorophenyl)quinoxalin-6-yl]carbonyl]-6-(2-methoxy-2-oxoethoxy)-L-tryptophanate [Rong 2007]
Inhibitors (-) in Hepacivirus C: methyl N-[[2,3-bis(4-fluorophenyl)quinoxalin-6-yl]carbonyl]-6-hydroxy-L-tryptophanate [Rong 2007]; methyl N-[[2,3-bis(4-fluorophenyl)quinoxalin-6-yl]carbonyl]-6-[[(2E)-4-methoxy-4-oxobut-2-en-1-yl]oxy]-L-tryptophanate [Rong 2007]; methyl N-[[2,3-bis(4-fluorophenyl)quinoxalin-6-yl]carbonyl]-L-tryptophanate [Rong 2007]; methyl N-[[2,3-bis(4-methylphenyl)quinoxalin-6-yl]carbonyl]-5-hydroxy-L-tryptophanate [Rong 2007]; methyl N-[[2,3-bis(4-methylphenyl)quinoxalin-6-yl]carbonyl]-6-hydroxy-L-tryptophanate [Rong 2007]; methyl N-[[2,3-bis(4-methylphenyl)quinoxalin-6-yl]carbonyl]-L-tryptophanate [Rong 2007]; N-[(2,3-difuran-2-ylquinoxalin-6-yl)carbonyl]-5-hydroxy-L-tryptophan [Rong 2007]; N-[(2,3-difuran-2-ylquinoxalin-6-yl)carbonyl]-L-tryptophan [Rong 2007]; N-[(2,3-diphenylquinoxalin-6-yl)carbonyl]-5-hydroxy-L-tryptophan [Rong 2007]; N-[(2,3-diphenylquinoxalin-6-yl)carbonyl]-6-hydroxy-L-tryptophan [Rong 2007]; N-[(2,3-diphenylquinoxalin-6-yl)carbonyl]-L-tryptophan [Rong 2007]; N-[(2,3-dipyridin-2-ylquinoxalin-6-yl)carbonyl]-L-tryptophan [Rong 2007]; N-[(2,3-ditetrahydrofuran-2-ylquinoxalin-6-yl)carbonyl]-6-hydroxy-L-tryptophan [Rong 2007]; N-[(2,3-ditetrahydrofuran-2-ylquinoxalin-6-yl)carbonyl]-L-tryptophan [Rong 2007]; N-[(2-cyclohexyl-3-phenylquinoxalin-6-yl)carbonyl]-5-hydroxy-L-tryptophan [Rong 2007]; N-[(2-cyclohexyl-3-phenylquinoxalin-6-yl)carbonyl]-L-tryptophan [Rong 2007]; N-[(3-cyclohexyl-2-phenylquinoxalin-6-yl)carbonyl]-5-hydroxy-L-tryptophan [Rong 2007]; N-[(3-cyclohexyl-2-phenylquinoxalin-6-yl)carbonyl]-L-tryptophan [Rong 2007]; N-[[2,3-bis(3-methoxyphenyl)quinoxalin-6-yl]carbonyl]-6-hydroxy-L-tryptophan [Rong 2007]; N-[[2,3-bis(3-methoxyphenyl)quinoxalin-6-yl]carbonyl]-L-tryptophan [Rong 2007]; N-[[2,3-bis(4-fluorophenyl)quinoxalin-6-yl]carbonyl]-5-(carboxymethoxy)-L-tryptophan [Rong 2007]; N-[[2,3-bis(4-fluorophenyl)quinoxalin-6-yl]carbonyl]-5-hydroxy-L-tryptophan [Rong 2007]; N-[[2,3-bis(4-fluorophenyl)quinoxalin-6-yl]carbonyl]-5-[[(2E)-3-carboxyprop-2-en-1-yl]oxy]-L-tryptophan [Rong 2007]; N-[[2,3-bis(4-fluorophenyl)quinoxalin-6-yl]carbonyl]-6-(carboxymethoxy)-L-tryptophan [Rong 2007]; N-[[2,3-bis(4-fluorophenyl)quinoxalin-6-yl]carbonyl]-6-hydroxy-L-tryptophan [Rong 2007]; N-[[2,3-bis(4-fluorophenyl)quinoxalin-6-yl]carbonyl]-6-[[(2E)-3-carboxyprop-2-en-1-yl]oxy]-L-tryptophan [Rong 2007]; N-[[2,3-bis(4-fluorophenyl)quinoxalin-6-yl]carbonyl]-L-tryptophan [Rong 2007]; N-[[2,3-bis(4-methylphenyl)quinoxalin-6-yl]carbonyl]-5-hydroxy-L-tryptophan [Rong 2007]

References:
[Lohmann 1998] Lohmann, V.; Roos, A.; Körner, F.; Koch, J.O.; Bartenschlager, R. Biochemical and kinetic analyses of NS5B RNA-dependent RNA polymerase of the Hepatitis C virus (1998), Virology, 249, 108-118.
[Park 1999] Park, C.; Kee, Y.; Lee, J.; Oh, J.; Park, J.; Myung, H. Purification and characterization of recombinant Hepatitis C virus replicase (1999), J. Microbiol. Biotechnol., 9, 881-884.
[Ferrari 1999] Ferrari, E.; Wright-Minogue, J.; Fang, J.W.; Baroudy, B.M.; Lau, J.Y.; Hong, Z. Characterization of soluble Hepatitis C virus RNA-dependent RNA polymerase expressed in Escherichia coli (1999), J. Virol., 73, 1649-1654.
[Tomei 2000] Tomei, L.; Vitale, R.L.; Incitti, I.; Serafini, S.; Altamura, S.; Vitelli, A.; De Francesco, R. Biochemical characterization of a Hepatitis C virus RNA-dependent RNA polymerase mutant lacking the C-terminal hydrophobic sequence (2000), J. Gen. Virol., 81, 759-767.
[Qin 2001] Qin, W.; Yamashita, T.; Shirota, Y.; Lin, Y.; Wei, W.; Murakami, S. Mutational analysis of the structure and functions of Hepatitis C virus RNA-dependent RNA polymerase (2001), Hepatology, 33, 728-737.
[Lohmann 1997] Lohmann, V.; Korner, F.; Herian, U.; Bartenschlager, R. Biochemical properties of Hepatitis C virus NS5B RNA-dependent RNA polymerase and identification of amino acid sequence motifs essential for enzymic activity (1997), J. Virol., 71, 8416-8428.
[Johnson 2000] Johnson, R.B.; Sun, X.L.; Hockman, M.A.; Villarreal, E.C.; Wakulchik, M.; Wang, Q.M. Specificity and mechanism analysis of Hepatitis C virus RNA-dependent RNA polymerase (2000), Arch. Biochem. Biophys., 377, 129-134.
[Alaoui-Lsmaili 2000] Alaoui-Lsmaili, M.H.; Hamel, M.; L'Heureux, L.; Nicolas, O.; Bilimoria, D.; Labonte, P.; Mounir, S.; Rando, R.F. The Hepatitis C virus NS5B RNA-dependent RNA polymerase activity and susceptibility to inhibitors is modulated by metal cations (2000), J. Hum. Virol., 3, 306-316.
[Behrens 1996] Behrens, S.E.; Tomei, L.; De Francesco, R. Identification and properties of the RNA-dependent RNA polymerase of Hepatitis C virus (1996), EMBO J., 15, 12-22.
[Shirota 2002] Shirota, Y.; Luo, H.; Qin, W.; Kaneko, S.; Yamashita, T.; Kobayashi, K.; Murakami, S. Hepatitis C virus (HCV) NS5A binds RNA-dependent RNA polymerase (RdRP) NS5B and modulates RNA-dependent RNA polymerase activity (2002), J. Biol. Chem., 277, 11149-11155.
[Yamashita 1998] Yamashita, T.; Kaneko, S.; Shirota, Y.; Qin, W.; Nomura, T.; Kobayashi, K.; Murakami, S. RNA-dependent RNA polymerase activity of the soluble recombinant Hepatitis C virus NS5B protein truncated at the C-terminal region (1998), J. Biol. Chem., 273, 15479-15486.
[Wang 2003] Wang, M.; Ng, K.K.S.; Cherney, M.M.; Chan, L.; Yannopoulos, C.G.; Bedard, J.; Morin, N.; Nguyen-Ba, N.; Alaoui-Ismaili, M.H.; Bethell, R.C.; James, M.N.G. Non-nucleoside analogue inhibitors bind to an allosteric site on HCV NS5B polymerase (2003), J. Biol. Chem., 278, 9489-9495.
[Carroll 2000] Carroll, S.S.; Sardana, V.; Yang, Z.; Jacobs, A.R.; Mizenko, C.; Hall, D.; Hill, L.; Zugay-Murphy, J.; Kuo, L.C. Only a small fraction of purified hepatitis C RNA-dependent RNA polymerase is catalytically competent: implications for viral replication and in vitro assays (2000), Biochemistry, 39, 8243-8249.
[Lesburg 1999] Lesburg, C.A.; Cable, M.B.; Ferrari, E.; Hong, Z.; Mannarino, A.F.; Weber, P.C. Crystal structure of the RNA-dependent RNA polymerase from Hepatitis C virus reveals a fully encircled active site (1999), Nat. Struct. Biol., 6, 937-943.
[Bressanelli 1999] Bressanelli, S.; Tomei, L.; Roussel, A.; Incitti, I.; Vitale, R.L.; Mathieu, M.; De Francesco, R.; Rey, F.A. Crystal structure of the RNA-dependent RNA polymerase of Hepatitis C virus (1999), Proc. Natl. Acad. Sci. USA, 96, 13034-13039.
[Vo 2004] Vo, N.V.; Tuler, J.R.; Lai, M.M.C. Enzymatic characterization of the full-length and C-terminally truncated Hepatitis C virus RNA polymerases: function of the last 21 amino acids of the C terminus in template binding and RNA synthesis (2004), Biochemistry, 43, 10579-10591.
[Ranjith-Kumar 2004] Ranjith-Kumar, C.T.; Sarisky, R.T.; Gutshall, L.; Thomson, M.; Kao, C.C. De novo initiation pocket mutations have multiple effects on hepatitis C virus RNA-dependent RNA polymerase activities (2004), J. Virol., 78, 12207-12217.
[Cai 2005] Cai, Z.; Yi, M.; Zhang, C.; Luo, G. Mutagenesis analysis of the rGTP-specific binding site of hepatitis C virus RNA-dependent RNA polymerase (2005), J. Virol., 79, 11607-11617.
[Cramer 2006] Cramer, J.; Jaeger, J.; Restle, T. Biochemical and pre-steady-state kinetic characterization of the hepatitis C virus RNA polymerase (NS5BDelta21, HC-J4) (2006), Biochemistry, 45, 3610-3619.
[Kozlov 2006] Kozlov, M.V.; Polyakov, K.M.; Ivanov, A.V.; Filippova, S.E.; Kuzyakin, A.O.; Tunitskaya, V.L.; Kochetkov, S.N. Hepatitis C virus RNA-dependent RNA polymerase: study on the inhibition mechanism by pyrogallol derivatives (2006), Biokhimiia, 71, 1021-1026.
[Gopalsamy 2006] Gopalsamy, A.; Shi, M.; Ciszewski, G.; Park, K.; Ellingboe, J.W.; Orlowski, M.; Feld, B.; Howe, A.Y. Design and synthesis of 2,3,4,9-tetrahydro-1H-carbazole and 1,2,3,4-tetrahydro-cyclopenta[b]indole derivatives as non-nucleoside inhibitors of hepatitis C virus NS5B RNA-dependent RNA polymerase (2006), Bioorg. Med. Chem. Lett., 16, 2532-2534.
[Rong 2007] Rong, F.; Chow, S.; Yan, S.; Larson, G.; Hong, Z.; Wu, J. Structure-activity relationship (SAR) studies of quinoxalines as novel HCV NS5B RNA-dependent RNA polymerase inhibitors (2007), Bioorg. Med. Chem. Lett., 17, 1663-1666.
[Koch 2007] Koch, U.; Narjes, F. Recent progress in the development of inhibitors of the hepatitis C virus RNA-dependent RNA polymerase (2007), Curr. Top. Med. Chem., 7, 1302-1329.
[Lee 2006] Lee, G.; Piper, D.E.; Wang, Z.; Anzola, J.; Powers, J.; Walker, N.; Li, Y. Novel inhibitors of hepatitis C virus RNA-dependent RNA polymerases (2006), J. Mol. Biol., 357, 1051-1057.
[Murakami 2008] Murakami, E.; Niu, C.; Bao, H.; Micolochick Steuer, H.M.; Whitaker, T.; Nachman, T.; Sofia, M.A.; Wang, P.; Otto, M.J.; Furman, P.A. The mechanism of action of beta-D-2-deoxy-2-fluoro-2-C-methylcytidine involves a second metabolic pathway leading to beta-D-2-deoxy-2-fluoro-2-C-methyluridine 5-triphosphate, a potent inhibitor of the hepatitis C virus RNA-dependent RNA polymerase (2008), Antimicrob. Agents Chemother., 52, 458-464.
[Shi 2008] Shi, S.T.; Herlihy, K.J.; Graham, J.P.; Fuhrman, S.A.; Doan, C.; Parge, H.; Hickey, M.; Gao, J.; Yu, X.; Chau, F.; Gonzalez, J.; Li, H.; Lewis, C.; Patick, A.K.; Duggal, R. In vitro resistance study of AG-021541, a novel nonnucleoside inhibitor of the hepatitis C virus RNA-dependent RNA polymerase (2008), Antimicrob. Agents Chemother., 52, 675-683.
[Lu 2007] Lu, L.; Dekhtyar, T.; Masse, S.; Pithawalla, R.; Krishnan, P.; He, W.; Ng, T.; Koev, G.; Stewart, K.; Larson, D.; Bosse, T.; Wagner, R.; Pilot-Matias, T.; Mo, H.; Molla, A. Identification and characterization of mutations conferring resistance to an HCV RNA-dependent RNA polymerase inhibitor in vitro (2007), Antiviral Res., 76, 93-97.
[Wang 2008] Wang, Y.K.; Rigat, K.L.; Sun, J.H.; Gao, M.; Roberts, S.B. RNA template-mediated inhibition of hepatitis C virus RNA-dependent RNA polymerase activity (2008), Arch. Biochem. Biophys., 470, 146-152.
[Burton 2007] Burton, G.; Ku, T.W.; Carr, T.J.; Kiesow, T.; Sarisky, R.T.; Lin-Goerke, J.; Hofmann, G.A.; Slater, M.J.; Haigh, D.; Dhanak, D.; Johnson, V.K.; Parry, N.R.; Thommes, P. Studies on acyl pyrrolidine inhibitors of HCV RNA-dependent RNA polymerase to identify a molecule with replicon antiviral activity (2007), Bioorg. Med. Chem. Lett., 17, 1930-1933.
[Hirashima 2007] Hirashima, S.; Oka, T.; Ikegashira, K.; Noji, S.; Yamanaka, H.; Hara, Y.; Goto, H.; Mizojiri, R.; Niwa, Y.; Noguchi, T.; Ando, I.; Ikeda, S.; Hashimoto, H. Further studies on hepatitis C virus NS5B RNA-dependent RNA polymerase inhibitors toward improved replicon cell activities: benzimidazole and structurally related compounds bearing the 2-morpholinophenyl moiety (2007), Bioorg. Med. Chem. Lett., 17, 3181-3186.
[Donner 2008] Donner, P.L.; Xie, Q.; Pratt, J.K.; Maring, C.J.; Kati, W.; Jiang, W.; Liu, Y.; Koev, G.; Masse, S.; Montgomery, D.; Molla, A.; Kempf, D.J. Des-A-ring benzothiadiazines: inhibitors of HCV genotype 1 NS5B RNA-dependent RNA polymerase (2008), Bioorg. Med. Chem. Lett., 18, 2735-2738.
[Brandl 2008] Brandl, M.; Wu, X.; Holper, M.; Hong, L.; Jia, Z.; Birudaraj, R.; Reddy, M.; Alfredson, T.; Tran, T.; Larrabee, S.; Hadig, X.; Sarma, K.; Washington, C.; Hill, G.; Smith, D.B. Physicochemical properties of the nucleoside prodrug R1626 leading to high oral bioavailability (2008), Drug Dev. Ind. Pharm., 34, 683-691.
[Nikonov 2008] Nikonov, A.; Juronen, E.; Ustav, M. Functional characterization of fingers subdomain-specific monoclonal antibodies inhibiting the hepatitis C virus RNA-dependent RNA polymerase (2008), J. Biol. Chem., 283, 24089-24102.
[Slater 2007] Slater, M.J.; Amphlett, E.M.; Andrews, D.M.; Bravi, G.; Burton, G.; Cheasty, A.G.; Corfield, J.A.; Ellis, M.R.; Fenwick, R.H.; Fernandes, S.; Guidetti, R.; Haigh, D.; Hartley, C.D.; Howes, P.D.; Jackson, D.L.; Jarvest, R.L.; Lovegrove, V.L.; Medhurst, K.J.; Parry, N.R.; Price, H.; Shah, P.; Singh, O.M.; Stocker, R. Optimization of novel acyl pyrrolidine inhibitors of hepatitis C virus RNA-dependent RNA polymerase leading to a development candidate (2007), J. Med. Chem., 50, 897-900.
[Kong 2007] Kong, L.; Li, S.; Han, X.; Xiang, Z.; Fang, X.; Li, B.; Wang, W.; Zhong, H.; Gao, J.; Ye, L. Inhibition of HCV RNA-dependent RNA polymerase activity by aqueous extract from Fructus Ligustri Lucidi (2007), Virus Res., 128, 9-17.
[Ali 2008] Ali, S.; Leveque, V.; Le Pogam, S.; Ma, H.; Philipp, F.; Inocencio, N.; Smith, M.; Alker, A.; Kang, H.; Najera, I.; Klumpp, K.; Symons, J.; Cammack, N.; Jiang, W.R. Selected replicon variants with low-level in vitro resistance to the hepatitis C virus NS5B polymerase inhibitor PSI-6130 lack cross-resistance with R1479 (2008), Antimicrob. Agents Chemother., 52, 4356-4369.
[Ellis 2009] Ellis, D.A.; Blazel, J.K.; Tran, C.V.; Ruebsam, F.; Murphy, D.E.; Li, L.S.; Zhao, J.; Zhou, Y.; McGuire, H.M.; Xiang, A.X.; Webber, S.E.; Zhao, Q.; Han, Q.; Kissinger, C.R.; Lardy, M.; Gobbi, A.; Showalter, R.E.; Shah, A.M.; Tsan, M.; Patel, R.A.; LeBrun, L.A.; Kamran, R.; Bartkowski, D.M.; Nolan, T.G.; Norris, D.A.; S, S.e. 5,5- and 6,6-dialkyl-5,6-dihydro-1H-pyridin-2-ones as potent inhibitors of HCV NS5B polymerase (2009), Bioorg. Med. Chem. Lett., 19, 6047-6052.
[Liu 2009a] Liu, Z.; Robida, J.M.; Chinnaswamy, S.; Yi, G.; Robotham, J.M.; Nelson, H.B.; Irsigler, A.; Kao, C.C.; Tang, H. Mutations in the hepatitis C virus polymerase that increase RNA binding can confer resistance to cyclosporine A (2009), Hepatology, 50, 25-33.
[Kumar 2009] Kumar, D.; Chaudhury, I.; Kar, P.; Das, R.H. Site-specific cleavage of HCV genomic RNA and its cloned core and NS5B genes by DNAzyme (2009), J. Gastroenterol. Hepatol., 24, 872-878.
[Kanamori 2010] Kanamori, H.; Yuhashi, K.; Ohnishi, S.; Koike, K.; Kodama, T. RNA dependent RNA polymerase of hepatitis C virus binds to its coding region RNA stem-loop structure, 5BSL3.2, and its negative strand (2010), J. Gen. Virol., 91, 1207-1212.
[Cannon 2009] Cannon, N.A.; Donlin, M.J.; Mayes, L.M.; Lyra, A.C.; Di Bisceglie, A.M.; Tavis, J.E. Evidence for action of ribavirin through the hepatitis C virus RNA polymerase (2009), J. Viral Hepat., 16, 595-604.
[Kim 2009] Kim, S.J.; Kim, J.H.; Sun, J.M.; Kim, M.G.; Oh, J.W. Suppression of hepatitis C virus replication by protein kinase C-related kinase 2 inhibitors that block phosphorylation of viral RNA polymerase (2009), J. Viral Hepat., 16, 697-704.
[Carta 2011] Carta, A.; Briguglio, I.; Piras, S.; Corona, P.; Boatto, G.; Nieddu, M.; Giunchedi, P.; Marongiu, M.E.; Giliberti, G.; Iuliano, F.; Blois, S.; Ibba, C.; Busonera, B.; La Colla, P. Quinoline tricyclic derivatives. Design, synthesis and evaluation of the antiviral activity of three new classes of RNA-dependent RNA polymerase inhibitors (2011), Bioorg. Med. Chem., 19, 7070-7084.
[Jin 2012] Jin, Z.; Leveque, V.; Ma, H.; Johnson, K.A.; Klumpp, K. Assembly, purification, and pre-steady-state kinetic analysis of active RNA-dependent RNA polymerase elongation complex (2012), J. Biol. Chem., 287, 10674-10683.
[Ryu 2010] Ryu, K.; Kim, K.H.; Yoo, S.Y.; Lee, E.Y.; Lim, K.H.; Min, M.K.; Kim, H.; Choi, S.I.; Seong, B.L. Production and characterization of active hepatitis C virus RNA-dependent RNA polymerase (2010), Protein Expr. Purif., 71, 147-152.
[Cakir 2015] Cakir, G.; Kuecuekguezel, I.; Guhamazumder, R.; Tatar, E.; Manvar, D.; Basu, A.; Patel, B.A.; Zia, J.; Talele, T.T.; Kaushik-Basu, N. Novel 4-thiazolidinones as non-nucleoside inhibitors of hepatitis C virus NS5B RNA-dependent RNA polymerase (2015), Arch. Pharm., 348, 10-22.
[Shatskaya 2013b] Shatskaya, G.S.; Dmitrieva, T.M. Structural organization of viral RNA-dependent RNA polymerases (2013), Biochemistry (Moscow), 78, 231-235.
[Deredge 2016] Deredge, D.; Li, J.; Johnson, K.A.; Wintrode, P.L. Hydrogen/deuterium exchange kinetics demonstrate long range allosteric effects of thumb site 2 inhibitors of hepatitis C viral RNA-dependent RNA polymerase (2016), J. Biol. Chem., 291, 10078-10088.
[Garriga 2013] Garriga, D.; Ferrer-Orta, C.; Querol-Audi, J.; Oliva, B.; Verdaguer, N. Role of motif B loop in allosteric regulation of RNA-dependent RNA polymerization activity (2013), J. Mol. Biol., 425, 2279-2287.
[Ben Ouirane 2019] Ben Ouirane, K.; Boulard, Y.; Bressanelli, S. The hepatitis C virus RNA-dependent RNA polymerase directs incoming nucleotides to its active site through magnesium-dependent dynamics within its F motif (2019), J. Biol. Chem., 294, 7573-7587 .
[Villalba 2020] Villalba, B.; Li, J.; Johnson, K.A. Resistance to excision determines efficiency of hepatitis C virus RNA-dependent RNA polymerase inhibition by nucleotide analogs (2020), J. Biol. Chem., 295, 10112-10124 .
[Mittal 2020] Mittal, L.; Kumari, A.; Suri, C.; Bhattacharya, S.; Asthana, S. Insights into structural dynamics of allosteric binding sites in HCV RNA-dependent RNA polymerase (2020), J. Biomol. Struct. Dyn., 38, 1612-1625 .